MNXR130322: reaction in the MetaNetX namespace

Reaction: acetyl-CoA + kanamycin A = N6'-Acetylkanamycin A + CoA
Not balanced or not checked.
Compounds:
- acetyl-CoA (MNXM1104266; chebi:57288), C23H34N7O17P3S, charge -4, SMILES CC(=O)SCCNC(=O)CCNC(=O)[C@H](O)C(C)(C)COP(=O)([O-])OP(=O)([O-])OC[C@H]1O[C@@H](N2C=NC3=C2N=CN=C3N)[C@H](O)[C@@H]1OP(=O)([O-])[O-]
- kanamycin A (MNXM5195; chebi:58214), C18H40N4O11, charge 4, SMILES [NH3+]C[C@H]1O[C@H](O[C@H]2[C@H](O)[C@@H](O[C@H]3O[C@H](CO)[C@@H](O)[C@H]([NH3+])[C@H]3O)[C@H]([NH3+])C[C@@H]2[NH3+])[C@H](O)[C@@H](O)[C@@H]1O
- N6'-Acetylkanamycin A (MNXM168643; sabiorkM:26276)
- CoA (MNXM727276; chebi:57287), C21H32N7O16P3S, charge -4, SMILES CC(C)(COP(=O)([O-])OP(=O)([O-])OC[C@H]1O[C@@H](N2C=NC3=C2N=CN=C3N)[C@H](O)[C@@H]1OP(=O)([O-])[O-])[C@@H](O)C(=O)NCCC(=O)NCCS
EC numbers: 2.3.1

The same reaction in each source database:
- SABIO-RK 11223: Acetyl-CoA + Kanamycin A = Coenzyme A + N6'-Acetylkanamycin A
